Organism: Pseudomonas aeruginosa PAO1
Source: PAMDB

## Proteins
Glucose-6-phosphate 1-dehydrogenase (zwf, PA3183); probable glucose-6-phosphate dehydrogenase (PA5439)

## Metabolites
Hydrogen ion; Water; NADPH; NADP+; Carbon dioxide; D-ribulose 5-phosphate; D-gluconate 6-phosphate; β-D-glucose 6-phosphate; 6-phospho D-glucono-1,5-lactone

Pathway: pentose phosphate pathway (oxidative branch) (OXIDATIVEPENT-PWY)